Pyruvaldehyde Degradation
Source: PathBank, through Pathway Commons. Organism: Homo sapiens.
These relations were computed from reaction records, so a cited paper may support only one of the underlying steps.

Network:
GLO1 catalyses a step that precedes the step catalysed by HAGH [PMID 7684374, 8449929, 8550579, 9705294, 10508780, 15117945].
HAGH catalyses a step that precedes the step catalysed by GLO1.
water is consumed under control of HAGH.
(R)-S-lactoylglutathione is consumed under control of GLO1, HAGH.
glutathione is consumed under control of GLO1.
methylglyoxal is consumed under control of GLO1 [PMID 7684374, 8449929, 9705294].
Each of pyruvic acid, (R)-lactic acid is consumed under control of LDHD.
water is used to produce (R)-lactic acid, glutathione, hydron.
(R)-S-lactoylglutathione is used to produce (R)-lactic acid, glutathione, hydron, methylglyoxal.
Each of glutathione, methylglyoxal is used to produce (R)-S-lactoylglutathione.
pyruvic acid is used to produce (R)-lactic acid.
(R)-lactic acid is used to produce pyruvic acid.
GLO1 controls production of (R)-S-lactoylglutathione, glutathione, methylglyoxal.
HAGH controls production of (R)-lactic acid, glutathione, hydron.
LDHD controls production of (R)-lactic acid, pyruvic acid.
water reacts with (R)-S-lactoylglutathione.
glutathione reacts with methylglyoxal.

Genes (3): GLO1, HAGH, LDHD
Small molecules (7): (R)-S-lactoylglutathione; (R)-lactic acid; glutathione; hydron; methylglyoxal; pyruvic acid; water